C11orf16
Organism: Homo sapiens
Identifier: Q9NQ32
Protein name: Uncharacterized protein C11orf16

Regulation collected from pathway and interaction resources:
1. AR (Androgen receptor) regulates transcription of C11orf16 [HTRIdb; PMID 20610535]
2. Binding partners, no direction known: EWSR1 [HPRD, SPIKE; PMID 16189514, 16713569]

Intercellular roles and location: intracellular